Reaction: 7-Dehydrocholic acid (MNXM1092011) [side 1] + 2 Na(+) (MNXM27) [side 1] = 7-Dehydrocholic acid (MNXM1092011) [side 2] + 2 Na(+) (MNXM27) [side 2]
Mass and charge balanced. Transport between compartments.
Compounds:
- 7-Dehydrocholic acid (MNXM1092011; biggM:7dhchol)
- Na(+) (MNXM27; chebi:29101), Na, charge 1, SMILES [Na+]

The same reaction in each source database:
- BiGG: 2 Sodium [cytosol] + 7-Dehydrocholic acid; 7-Oxodeoxycholic acid; 7oxo-3alpha,12alpha-Dihydroxy-5beta-cholan-24-oic acid [cytosol] = 2 Sodium [extracellular] + 7-Dehydrocholic acid; 7-Oxodeoxycholic acid; 7oxo-3alpha,12alpha-Dihydroxy-5beta-cholan-24-oic acid [extracellular]

Names: 7-Dehydrocholic acid transport via sodium cotransport

Source identifiers: BiGG 7DHCHOLt2
MetaNetX MNXR154128
